Regulon: CggR regulon
Organism: Lactobacillus rhamnosus GG
Source: RegPrecise 3
Regulator type: Transcription factor
Regulation mode: repressor
Size: 5 genes in 1 operons
Method: comparative genomics reconstruction; positions are relative to the first gene's start codon
Biological process: Glycolysis
Effector: Fructose-1,6-bisphosphate
Regulator family: SorC
Regulator locus tag: LGG_00932
Regulog: CggR - Lactobacillaceae

Regulated operons:
Operon cggR-gap-pgk-tpiA-enoA1
  Site: TGCATACTGAACTTGCGTGGCTCAAAGCGATCGCGCC at 1 (score 7.6)
  cggR (LGG_00932): Transcriptional regulator of central glycolytic gene, SorC family
  gap (LGG_00933): NAD-dependent glyceraldehyde-3-phosphate dehydrogenase (EC 1.2.1.12)
  pgk (LGG_00934): Phosphoglycerate kinase (EC 2.7.2.3)
  tpiA (LGG_00935): Triosephosphate isomerase (EC 5.3.1.1)
  enoA1 (LGG_00936): Enolase (EC 4.2.1.11)
